NFKB signaling pathway is involved in the transcription of HIV which can be exploited for HIV cure studies
NF-κB sub-pathways and HIV cure: A revisit. Lilly M. Wong, et al. EBioMedicine. 2021 Jan;63:103159. PMC7750564, F1

NF-κB signaling pathway is involved in the transcription of HIV which can be exploited for HIV cure studies. A. Canonical and noncanonical NF-κB subpathways at their resting states. B. Canonical NF-κB activation after PEBP1 knockdown (KO) leads to phosphorylation of Raf1 or PKC agonist acts on IKKγ to enable IκBα/ε degradation, leading to the activation of HIV transcription or latency reversal. C. Noncanonical NF-κB signaling is activated by IAPi/SMACm such as birinapant or AZD5582 via p100 cleavage into p52 for subsequent HIV transcription or latency reversal.

Possible Homo sapiens genes, matched automatically to the figure's text: PEBP1, TRAF2, TRAF3, BIRC3, BIRC2, RAF1, RELB
